Glucose metabolic reprogramming on CRC
The effects of metabolism on the immune microenvironment in colorectal cancer. Xingzhao Chen, et al. Cell Death Discov. 2024;10(NA). PMC10920911, F3

1) The rise in three proxies marked the upregulation of glycolysis in CRC and hyperglycaemia in CRC, both of which resulted in worsening colorectal cancer by affecting T cells through the rising G6PD, MondoA-TXNIP signalling pathway, and Akt/mTORC1-CRC cellular autophagy pathway, respectively. 2) Lactate metabolism is upregulated in CRC, and upregulation of LDHA downregulates CD8 + T cells through downregulation of TH1-INFγ, and also enables polarization of TAMs to M2 TAMs through G protein-coupled receptor-dependent expression of ICER. G6PD glucose-6-phosphate dehydrogenase; LDHA lactate dehydrogenase A Gene; ICER inducible cAMP early repressor

Text mining of the figure suggests these Homo sapiens genes: G6PD, STAT3, TXNIP, LDHA
